SynGO synapse annotation of Marcks
Organism: Rattus norvegicus
Type: Gene Ontology causal activity model
Rationale: Preembedding immuno-EM reveals the presence of immunoreactivityfor MARCKS in some axons and axon terminals in the cingulate cortex. MARCKS is myristoylated and interacts additionally via a cluster of basic residues through electrostatic interactions with the plasma membrane (myristoyl-electrostatic switch). Phosphorylation of MARCKS induces translocation of the protein to the cytosol (Reference 1). MARCKS is detected both, in membrane and soluble fractions (Reference 2). An affinity purified antibody against rat MARCKS was generated in the study and the specificity of the antibody was confirmed by Western Blot (Fig. 1). No KO-control. 21/8/2017 Pim - Literal (abstract): "Electron microscopic analysis revealed immunoreactivity in axons, axon terminals, small dendritic branches, and occasionally in dendritic spines. In neuronal processes, immunoreactivity was particularly prominent in association with microtubules, but reaction product was also seen in cytosol and adjacent to plasma membranes. No reaction product was observed in large dendrites, somata, or nuclei.". Experimental description: Male Sprague-Dawley rats (150 gm) were anesthetized with ...
Gene products: Marcks

Annotated activities:
1. activity of Marcks [PMID 2332803]
   occurs in: presynaptic cytosol (part of cerebral cortex) [PMID 2332803]